Curated chemical-gene interactions, Comparative Toxicogenomics Database
Organism: Macaca fascicularis

The compound results in increased activity of protein:
- GLP1R (PMID 39395609)

Interactions in context:
- [the compound results in increased activity of GLP1R protein] which results in increased abundance of Cyclic AMP (PMID 39395609)

Effects on cell and tissue processes:
- the compound affects feeding behavior (PMID 39395609)

Compound: Glucagon-Like Peptide-1 Receptor Agonists (MeSH D000097789)
